phospho mero

Organism: Plasmodium falciparum 3D7
Source: Malaria Parasite Metabolic Pathways (MPMP)

Proteins in the map:
- PF3D7_0212900: arginyl-trna--protein transferase
- PF3D7_0309500: asparagine synthetase [glutamine-hydrolyzing], putative
- PF3D7_0520900: S-adenosyl-L-homocysteine hydrolase adenosylhomocysteinase
- PF3D7_0932300: M18 aspartyl aminopeptidase
- PF3D7_0801800: mannose-6-phosphate isomerase, putative
- PF3D7_0802000: glutamate dehydrogenase, putative
- PF3D7_1120100: phosphoglycerate mutase, putative
- PF3D7_1435300: glutamate synthase [NADH], putative
- PF3D7_1444800: fructose-bisphosphate aldolase
- PF3D7_1446400: pyruvate dehydrogenase E1 component subunit beta
- PF3D7_1462800: glyceraldehyde-3-phosphate dehydrogenase
- PF3D7_1471400: diacylglycerol kinase, putative
- PF3D7_1454700: 6-phosphogluconate dehydrogenase, decarboxylating, putative
- PF3D7_1453800: glucose-6-phosphate dehydrogenase-6-phosphogluconolactonase
- PF3D7_0626800: pyruvate kinase
- PF3D7_0915400: ATP-dependent 6-phosphofructokinase
- PF3D7_0930500: diacylglycerol kinase, putative
- PF3D7_1426700: phosphoenolpyruvate carboxylase
- PF3D7_1218400: triose or hexose phosphate/phosphate translocator, putative
- PF3D7_1321500
- PF3D7_1138400: guanylyl cyclase alfa Gca
- PF3D7_1437200: ribonucleoside-diphosphate reductase large subunit, putative
- PF3D7_0802600: Adenylyl cyclase, Acb
- PF3D7_1107100
- PF3D7_1343000: phosphoethanolamine N-methyltransferase
- PF3D7_1316600: CTP:phosphocholine cytidylyltransferase
- PF3D7_0720700: phosphoinositide-binding protein px1
- PF3D7_0705500
- PF3D7_0810000: acyl-CoA binding protein, putative
- PF3D7_1008000: histone deacetylase 2
- PF3D7_1013500: phosphoinositide-specific phospholipase C
- PF3D7_1119000: acyl-CoA-binding protein, putative
- PF3D7_1124100: beach domain-containing protein, putative
- PF3D7_1124600: ethanolamine kinase
- PF3D7_1131800: oxysterol-binding protein, putative
- PF3D7_1316100: inositol polyphosphate kinase, putative
- PF3D7_1437000: N-acetyltransferase, putative
- PF3D7_0110600: phosphatidylinositol-4-phosphate 5-kinase
- PF3D7_0311300
- PF3D7_0508000: 6-cysteine protein
- PF3D7_0509800: phosphatidylinositol 4-kinase beta
- PF3D7_0515300: phosphatidylinositol 3-kinase
- PF3D7_0525100: acyl-CoA synthetase
- PF3D7_0626400
- PF3D7_0628300: choline/ethanolaminephosphotransferase, putative
- PF3D7_0920000: elongation of fatty acids protein, putative
- PF3D7_1236800: protein-s-isoprenylcysteine o-methyltransferase
- PF3D7_1238800: acyl-CoA synthetase
- PF3D7_1242600: protein farnesyltransferase subunit alpha
- PF3D7_1121000: palmitoyltransferase DHHC3
- PF3D7_1141400: phosphatidylinositol N-acetylglucosaminyltransferase subunit H, putative
- PF3D7_1127600: CRAL/TRIO domain-containing protein, putative
- PF3D7_1027300: peroxiredoxin merozoite capping protein 1
- PF3D7_1438900: thioredoxin peroxidase 1
- PF3D7_1437400: pantothenate kinase 2
- PF3D7_1224000: GTP cyclohydrolase I
- PF3D7_1459700: pyridoxal 5'-phosphate synthase, putative
- PF3D7_1434600
- PF3D7_1343400: DNA repair protein RAD5, putative
- PF3D7_1304100: DNA ligase I
- PF3D7_1010200: DNA2/NAM7 helicase, putative
- PF3D7_1011700: DNA repair protein RAD23, putative
- PF3D7_1017000: DNA polymerase delta catalytic subunit
- PF3D7_1023900
- PF3D7_1037600: TFIIH basal transcription factor complex helicase XBP subunit, putative
- PF3D7_1433500
- PF3D7_0219600: replication factor c subunit 1
- PF3D7_0310500
- PF3D7_0408500
- PF3D7_0903400: ATP-dependent RNA helicase ddx60, putative
- PF3D7_0904800: replication protein A1, small fragment
- PF3D7_0409600: replication protein A1, large subunit
- PF3D7_1226600: proliferating cell nuclear antigen 2
- PF3D7_1123900: 13 kda ribonucleoprotein-associated protein, putative
- PF3D7_0420300: AP2 domain transcription factor
- PF3D7_1143100
- PF3D7_1466400
- PF3D7_1107800: AP2 domain transcription factor, putative
- PF3D7_1007700
- PF3D7_0810600: ATP-dependent RNA helicase dbp1, putative
- PF3D7_0521700: ATP-dependent RNA helicase ddx1, putative
- PF3D7_0518500: ATP-dependent RNA helicase DDX23, putative
- PF3D7_0527900
- PF3D7_1445900: ATP-dependent RNA helicase ddx17
- PF3D7_0209800
- PF3D7_0602100
- PF3D7_1475600: bromodomain protein 4, putative, bdp4
- PF3D7_1434000: CCR4-associated factor 16, putative
- PF3D7_1103800: CCR4-NOT transcription complex subunit not1-g, putative
- PF3D7_1235300: CCR4-NOT transcription complex subunit 4, putative
- PF3D7_1438500: cleavage and polyadenylation specificity factor subunit 3, putative
- PF3D7_0317700: CPSF (cleavage and polyadenylation specific factor), subunit A, putative
- PF3D7_0933000: cstf domain-containing protein, putative
- PF3D7_1359400: Cugbp Elav-like family member 1
- PF3D7_1409800: CUGBP Elav-like family member 2
- PF3D7_0814200: DNA/RNA-binding protein Alba 1
- PF3D7_1346300
- PF3D7_1006200: DNA/RNA-binding protein Alba 3
- PF3D7_1347500: DNA/RNA-binding protein Alba 4
- PF3D7_0318200: DNA-directed RNA polymerase II subunit RPB1
- PF3D7_0817900: high mobility group protein B2
- PF3D7_0906300: Maf-like protein, putative
- PF3D7_1032100: mRNA-decapping enzyme subunit 1, putative
- PF3D7_1128200: multiprotein bridging factor type 1, putative
- PF3D7_1246400
- PF3D7_1417200: CCR4-NOT transcription complex subunit not1, putative
- PF3D7_0623100: nuclear polyadenylated rna-binding protein nab2
- PF3D7_1132300: nucleic acid binding protein, putative
- PF3D7_1008800: nucleolar protein 5, putative
- PF3D7_1118500: nucleolar protein 56, putative
- PF3D7_1439500: oocyst rupture protein 2, putative
- PF3D7_0803000: peptidyl-prolyl cis-trans isomerase
- PF3D7_1008100
- PF3D7_1433400
- PF3D7_1224300: polyadenylate-binding protein 1, putative
- PF3D7_0923900: polyadenylate-binding protein 2, putative
- PF3D7_1107300: polyadenylate-binding protein-interacting protein 1, putative
- PF3D7_0606500: polypyrimidine tract binding protein, putative
